Gluconeogenesis in Prochlorococcus marinus (strain NATL2A)

Class: Carbohydrate biosynthesis

Member: Glucose-6-phosphate isomerase, gene pgi (PMN2A_0320), UniProt Q46L16, EC 5.3.1.9
  alpha-D-glucose 6-phosphate = beta-D-fructose 6-phosphate [RHEA:11816]
  Location: Cytoplasm
  Evidence for the pathway: by sequence model
Member: Triosephosphate isomerase, gene tpiA (PMN2A_0382), UniProt Q46KV4, EC 5.3.1.1
  D-glyceraldehyde 3-phosphate = dihydroxyacetone phosphate [RHEA:18585]
  Location: Cytoplasm
  Evidence for the pathway: by sequence model
